Methomyl
Eobania vermiculata, Comparative Toxicogenomics Database, MeSH D008724

Methomyl results in increased activity of protein:
- CAT, GOT1, GPT (PMID 1779124)
